MNXR162055: Phospholipid: diacylglycerol acyltransferase (16:0/16:0/18:3(6Z,9Z,12Z))

Reaction: 1-18:2(9Z,12Z)-2-lysophosphatidylethanolamine + Triacylglycerol (16:0/16:0/18:3(6Z,9Z,12Z)) = Phosphatidylethanolamine(18:2(9Z,12Z)/18:3(6Z,9Z,12Z)) + 1,2-dihexadecanoyl-sn-glycerol
Not balanced or not checked.
Compounds:
- 1-18:2(9Z,12Z)-2-lysophosphatidylethanolamine (MNXM1091656; biggM:1agpe182)
- Triacylglycerol (16:0/16:0/18:3(6Z,9Z,12Z)) (MNXM1094175; biggM:tag160160183n6)
- Phosphatidylethanolamine(18:2(9Z,12Z)/18:3(6Z,9Z,12Z)) (MNXM1093894; biggM:pe182n6183n6)
- 1,2-dihexadecanoyl-sn-glycerol (MNXM3132; chebi:82929), C35H68O5, charge 0, SMILES CCCCCCCCCCCCCCCC(=O)OC[C@H](CO)OC(=O)CCCCCCCCCCCCCCC

The same reaction in each source database:
- BiGG PLDAGAT_PALM_PALM_GLNA_PE_13_c (Phospholipid: diacylglycerol acyltransferase (16:0/16:0/18:3(6Z,9Z,12Z))): 1-18:2(9Z,12Z)-2-lysophosphatidylethanolamine + Triacylglycerol (16:0/16:0/18:3(6Z,9Z,12Z)) = 1,2-Diacyl-sn-glycerol (dihexadecanoyl, n-C16:0) + Phosphatidylethanolamine(18:2(9Z,12Z)/18:3(6Z,9Z,12Z))
